Pentose phosphate pathway in Staphylococcus aureus
Subsystem of Staphylococcus aureus N315 (BioModels MODEL2007150001), a genome-scale metabolic model of Staphylococcus aureus. It holds 27 reactions and 19 genes.
The model assigns no subsystems; reactions are grouped by the KEGG pathway of their KEGG reaction, so a group may be only a fragment of its pathway.

- beta-D-Glucose + NAD+ <-> D-Glucono-1,5-lactone + NADH + H+ in the cytosol. beta-D-Glucose:NAD+ 1-oxoreductase (EC 1.1.1.47), no gene assigned.
- beta-D-Glucose + NADP+ <-> D-Glucono-1,5-lactone + NADPH + H+ in the cytosol. beta-D-Glucose:NADP+ 1-oxoreductase (EC 1.1.1.47), no gene assigned.
- D-Glucose + Ubiquinone <-> D-Glucono-1,5-lactone + Ubiquinol in the cytosol. D-glucose:ubiquinone oxidoreductase (EC 1.1.5.2), no gene assigned.
- ATP + D-Gluconic acid <-> ADP + 6-Phospho-D-gluconate in the cytosol. ATP:D-Gluconate 6-phosphotransferase (EC 2.7.1.12), encoded by SA2294.
- 6-Phospho-D-gluconate + NADP+ <-> D-Ribulose 5-phosphate + CO2 + NADPH + H+ in the cytosol. 6-Phospho-D-gluconate:NADP+ 2-oxidoreductase (decarboxylating) (EC 1.1.1.44, 1.1.1.351), encoded by SA1342.
- D-Ribulose 5-phosphate <-> D-Xylulose 5-phosphate in the cytosol. D-Ribulose-5-phosphate 3-epimerase (EC 5.1.3.1), encoded by SA1065.
- Sedoheptulose 7-phosphate + D-Glyceraldehyde 3-phosphate <-> D-Ribose 5-phosphate + D-Xylulose 5-phosphate in the cytosol. Sedoheptulose-7-phosphate:D-glyceraldehyde-3-phosphate (EC 2.2.1.1), encoded by SA1177.
- ATP + D-Ribose <-> ADP + D-Ribose 5-phosphate in the cytosol. ATP:D-ribose 5-phosphotransferase (EC 2.7.1.15), encoded by SA0258.
- ATP + D-Ribose 5-phosphate <-> AMP + 5-Phospho-alpha-D-ribose 1-diphosphate in the cytosol. ATP:D-ribose-5-phosphate pyrophosphotransferase (EC 2.7.6.1), encoded by SA0458.
- D-Ribose 5-phosphate <-> D-Ribulose 5-phosphate in the cytosol. D-Ribose-5-phosphate ketol-isomerase (EC 5.3.1.6), encoded by SA2127.
- D-Ribulose 5-phosphate + Formaldehyde <-> D-arabino-Hex-3-ulose 6-phosphate in the cytosol. D-arabino-3-Hexulose 6-phosphate formaldehyde-lyase (EC 4.1.2.43), encoded by SA0528.
- alpha-D-Ribose 1-phosphate <-> D-Ribose 5-phosphate in the cytosol. D-Ribose 1,5-phosphomutase (EC 5.4.2.2, 5.4.2.7), encoded by SA2279 or SA0134.
- beta-D-Fructose 6-phosphate + D-Glyceraldehyde 3-phosphate <-> D-Erythrose 4-phosphate + D-Xylulose 5-phosphate in the cytosol. D-Fructose 6-phosphate:D-glyceraldehyde-3-phosphate glycolaldehyde transferase (EC 2.2.1.1), encoded by SA1177.
- Sedoheptulose 7-phosphate + D-Glyceraldehyde 3-phosphate <-> D-Erythrose 4-phosphate + D-Fructose 6-phosphate in the cytosol. Sedoheptulose-7-phosphate:D-glyceraldehyde-3-phosphate (EC 2.2.1.2), encoded by SA1599.
- 6-Phospho-D-gluconate <-> 2-Dehydro-3-deoxy-6-phospho-D-gluconate + H2O in the cytosol. 6-Phospho-D-gluconate hydro-lyase (EC 4.2.1.12), no gene assigned.
- D-Glucono-1,5-lactone 6-phosphate + H2O <-> 6-Phospho-D-gluconate in the cytosol. 6-Phospho-D-glucono-1,5-lactone lactonohydrolase (EC 3.1.1.31), no gene assigned.
- alpha-D-Glucose 6-phosphate <-> beta-D-Glucose 6-phosphate in the cytosol. alpha-D-Glucose 6-phosphate ketol-isomerase, no gene assigned.
- beta-D-Glucose 6-phosphate + NADP+ <-> D-Glucono-1,5-lactone 6-phosphate + NADPH + H+ in the cytosol. beta-D-Glucose-6-phosphate:NADP+ 1-oxoreductase (EC 1.1.1.49, 1.1.1.363), encoded by SA1336 or SA1336.
- alpha-D-Glucose 6-phosphate <-> beta-D-Fructose 6-phosphate in the cytosol. RXN-6182 (EC 5.3.1.9), encoded by SA0823.
- ATP + beta-D-Fructose 6-phosphate <-> ADP + beta-D-Fructose 1,6-bisphosphate in the cytosol. 6-phosphofructokinase (EC 2.7.1.11), encoded by SA1521.
- beta-D-Fructose 1,6-bisphosphate + H2O <-> beta-D-Fructose 6-phosphate + Orthophosphate in the cytosol. D-fructose 1,6-diphosphatase (EC 3.1.3.11), encoded by SA2304.
- beta-D-Fructose 1,6-bisphosphate <-> Glycerone phosphate + D-Glyceraldehyde 3-phosphate in the cytosol. 1,6-Diphosphofructose aldolase (EC 4.1.2.13), encoded by SA1927 or SA2399.
- D-Glyceraldehyde 3-phosphate + NADP+ + H2O <-> 3-Phospho-D-glycerate + NADPH + H+ in the cytosol. D-glyceraldehyde 3-phosphate:NADP+ oxidoreductase (EC 1.2.1.9, 1.2.1.90), no gene assigned.
- 2-Deoxy-D-ribose 5-phosphate <-> D-Glyceraldehyde 3-phosphate + Acetaldehyde in the cytosol. 2-Deoxy-D-ribose-5-phosphate acetaldehyde-lyase (EC 4.1.2.4), encoded by SA0133 or SA1939.
- 2-Deoxy-D-ribose 1-phosphate <-> 2-Deoxy-D-ribose 5-phosphate in the cytosol. 2-Deoxy-D-ribose 1-phosphate 1,5-phosphomutase (EC 5.4.2.7), encoded by SA0134.
- 2-Deoxy-D-ribose 5-phosphate + ADP <-> Deoxyribose + ATP in the cytosol. Deoxyribokinase (EC 2.7.1.15, 2.7.1.229), encoded by SA0258.
- D-Gluconic acid + NADP+ <-> C00629 + NADPH + H+ in the cytosol. D-gluconate:NADP+ oxidoreductase (EC 1.1.1.215), no gene assigned.

Genes: SA1342, SA1336, SA1177, SA1599, SA1521, SA2294, SA0258, SA0458, SA2304, SA1927, SA2399, SA0133, SA1939, SA1065, SA2127, SA0823, SA2279, SA0134, SA0528